Pathway figure: Transcriptome provides potential insights into how calcium affects the formation of stone cell in Pyrus
Paper: Transcriptome provides potential insights into how calcium affects the formation of stone cell in Pyrus. Xingyu Tao, et al. BMC Genomics. 2021;22:831. PMC8600858, F4
Text mining of the figure suggests these Homo sapiens genes: CAT, CAD, COMT, ERF

Caption: metabolic map of lignin synthesis pathway. Genes with red names indicate up-regulation under Ca (NO3)2 treatment, and genes with blue names indicate down-regulation under Ca (NO3)2 treatment
